Carnitine metabolism
Source: PANTHER, through Pathway Commons. Organism: Homo sapiens.
Genes (1): SUGCT
Small molecules (5): (R)-carnitine; (S)-carnitine; 4-(trimethylammonio)butanoate; Crotono-betaine; hydrogen donor
The pairs below are inferred automatically from reactions and complexes. Any citations are for those, not for the pair itself.

Relations between its molecules:
(R)-carnitine is consumed under control of SUGCT.
(S)-carnitine is used to produce (R)-carnitine.
(R)-carnitine is used to produce Crotono-betaine.
Each of hydrogen donor, Crotono-betaine is used to produce 4-(trimethylammonio)butanoate.
SUGCT controls production of Crotono-betaine.
hydrogen donor reacts with Crotono-betaine.